Relations of Homo sapiens KIF21A in Comparative Toxicogenomics Database, through Pathway Commons
This database curates links between chemicals and genes. Its gene-to-gene pairs are inferred by rule, often only because both genes are linked to the same chemical, so the cited papers may not show a direct effect.

KIF21A has its expression controlled by ESR2; FGF2 [PMID 37664457]; NOG [PMID 27188386].
KIF21A has its state changed by ABCB1 [PMID 25728017, 28903495]; ALAD [PMID 16341691, 19515364, 20510440, 28903495, 30025905, 30081045]; ALDH2 [PMID 28212632, 28903495]; BACH1 [PMID 28903495, 36096218]; GCLM [PMID 25728017, 28903495]; GSTT1 [PMID 25728017, 28903495]; HECTD4 [PMID 28212632, 28903495]; MT2A [PMID 22005883, 28903495]; MYL2 [PMID 28212632, 28903495]; SLC11A2 [PMID 25483413, 28903495]; SLC4A7 [PMID 17687451, 28903495]; STIM1 [PMID 24953315, 28903495]; TRPC1 [PMID 24953315, 28903495]; VDR [PMID 19515364, 20692022, 23433214, 28903495].
KIF21A is affected by 17beta-estradiol [PMID 20404318, 31614463]; 2-palmitoylglycerol [PMID 37199045]; FR900359 [PMID 37730182]; acetylsalicylic acid [PMID 11906190]; aflatoxin B1 [PMID 28458013, 30157460]; aristolochic acid A [PMID 33212167]; benzo[a]pyrene [PMID 27901495]; benzo[a]pyrene diol epoxide I [PMID 19150397]; bisphenol A [PMID 27685785]; cadmium atom [PMID 35301059]; caffeine [PMID 35688186]; cisplatin [PMID 27594783]; cobalt dichloride [PMID 19320972]; coumarin [PMID 35688186]; cyclosporin A [PMID 20106945, 25562108]; dorsomorphin [PMID 27188386]; doxorubicin [PMID 29803840]; hydrogen peroxide [PMID 21179406]; ivermectin [PMID 32959892]; lead(0) [PMID 28903495]; methylparaben [PMID 31745603]; perfluorooctane-1-sulfonic acid [PMID 27153767, 37528559]; quercetin [PMID 21632981]; sodium arsenite [PMID 29301061]; trichostatin A [PMID 26272509, 27188386].
KIF21A is affected by triclosan [PMID 30510588].